Metabolic pathway for transformation of glycerol in L
Flux analysis of the Lactobacillus reuteri propanediol-utilization pathway for production of 3-hydroxypropionaldehyde, 3-hydroxypropionic acid and 1,3-propanediol from glycerol. Tarek Dishisha, et al. Microb Cell Fact. 2014;13:76-76. PMC4045878, F1

Metabolic pathway for transformation of glycerol in L. reuteri. Proposed metabolic pathway for biotransformation of glycerol to 3HP and 1,3PDO via 3HPA as intermediate by resting cells of Lactobacillus reuteri. The different enzymes and co-factors involved are shown. Enzymes: [] B12-depdendent glycerol/diol dehydratase (PduCDE), [] 1,3-propanediol oxidoreductase (PduQ), [] propionaldehyde dehydrogenase (PduP), [] phosphotransacylase (PduL), and [] propionate kinase (PduW). νi represent the specific reaction rate.
